5-hydroxymethylfurfural-2-furoate (cpd24180) in ModelSEED biochemistry

formula C6H5O4, charge -1, mass 142.0; SMILES O=C([O-])c1ccc(CO)o1; InChIKey PCSKKIUURRTAEM-UHFFFAOYSA-M

Synonyms: 5-Hydroxymethyl-2-furoate; 5-Hydroxymethyl-2-furoic acid; 5-hydroxymethylfurfural-2-furoic acid

KEGG C20448; MetaCyc CPD-14103

Formed in:
- H2O + O2 + HMF => H2O2 + H+ + 5-hydroxymethylfurfural-2-furoate (rxn23375)
Consumed in:
- O2 + 5-hydroxymethylfurfural-2-furoate => H2O2 + 5-formyl-2-furoate (rxn23376)